Artificial Transmembrane Signal Transduction for Liposomal Cargo Release (ATST-LCR) Family (TC 1.D.335)

Transporter Classification Database family. Class 1: Channels/Pores; subclass 1.D: Non-Ribosomally Synthesized Channels.

Artificial Transmembrane Signal Transduction for Liposomal

Cargo Release (ATST-LCR) Family

Lipid bilayer vesicles (liposomes) can be triggered to release an encapsulated molecular cargo in response to an external control signal by employing an artificial transmembrane signal transduction mechanism (Langton et al. 2017). A synthetic signal transducer embedded in the lipid bilayer membrane acts as a switchable catalyst, catalyzing the formation of surfactant molecules inside the vesicle in response to a change in external pH. The surfactant permeabilizes the lipid bilayer membrane to facilitate release of an encapsulated hydrophilic cargo. In the absence of the pH control signal, the catalyst is inactive, and the cargo remains encapsulated within the vesicle (Langton et al. 2017).